MNXR150067: lipoyl-[acp]:protein N6-lipoyltransferase

Reaction: Lipoyl-[acp] + [Lipoyl-carrier protein]-L-lysine = Acyl-carrier protein + Protein N6-(lipoyl)lysine
Not balanced or not checked.
EC numbers: 2.3.1.181 (lipoyl(octanoyl) transferase)

The same reaction in each source database:
- KEGG R07769 (lipoyl-[acp]:protein N6-lipoyltransferase): Lipoyl-[acp] + [Lipoyl-carrier protein]-L-lysine <=> Protein N6-(lipoyl)lysine + Acyl-carrier protein
